Organism: Mus musculus

Receptors in cell-cell communication lists:
1. Ackr4 (Atypical chemokine receptor 4): listed by Yuzwa 2016
2. Ccr1 (C-C chemokine receptor type 1): listed by Yuzwa 2016
3. Ccr3 (Probable C-C chemokine receptor type 3): listed by Yuzwa 2016
4. Ccr5 (C-C chemokine receptor type 5): listed by Yuzwa 2016

Ligand: CCL3L3